Irx5 (MGI:MGI:1859086)
Organism: Mus musculus
Type: Gene Ontology causal activity model

Annotated activities:
- Irx5 acts causally upstream of or within regulation of heart rate [mutant phenotype: PMID 16239150]
- Irx5 acts causally upstream of or within neuron maturation (occurs in retina; results in maturation of OFF-bipolar cell) [genetic interaction: PMID 18322081]
- Irx5 acts causally upstream of or within cell development (occurs in retina) [mutant phenotype: PMID 16182275]
- Irx5 acts causally upstream of or within retinal bipolar neuron differentiation (occurs in retina; results in acquisition of features of OFF-bipolar cell) [genetic interaction: PMID 18322081]
- Irx5 acts causally upstream of or within regulation of gene expression (occurs in ventricle cardiac muscle; occurs in cardiac muscle cell; input Kcnd2) [mutant phenotype: PMID 16239150]